Bisphenol degradation (pathway)

ModelSEED model template for Gram-positive bacteria, version 7. Each reaction is followed by the functional roles that bring it into a model.

O2 + Resacetophenone => Formate + 2 H+ + 4-Hydroxybenzoate (rxn00968; conditional)
NADH + O2 + H+ + Bisphenol A => H2O + NAD + 1,2-Bis(4-hydroxyphenyl)-2-propanol (rxn04692; gapfilling)
1,2-Bis(4-hydroxyphenyl)-2-propanol <=> H2O + 4,4'-Dihydroxy-alpha-methylstilbene (rxn04694; conditional)
O2 + 4,4'-Dihydroxy-alpha-methylstilbene => p-Hydroxybenzaldehyde + 4'-Hydroxyacetophenone (rxn04695; conditional)
NADPH + O2 + 4'-Hydroxyacetophenone => H2O + NADP + 4-Hydroxyphenylacetate (rxn04701; conditional)
H2O + 4-Hydroxyphenylacetate <=> Acetate + Quinol (rxn04702; conditional)
NADH + O2 + H+ + Bisphenol A => H2O + NAD + 2,2-Bis(4-hydroxyphenyl)-1-propanol (rxn04693; conditional)
O2 + 2,2-Bis(4-hydroxyphenyl)-1-propanol => H2O + H+ + 2,2-Bis(4-hydroxyphenyl)-propanoic acid (rxn04696; gapfilling)
NADPH + O2 + H+ + p-Ethylphenol => H2O + NADP + 1-(4'-Hydroxyphenyl)ethanol (rxn04699; conditional)
NAD + 1-(4'-Hydroxyphenyl)ethanol <=> NADH + H+ + 4'-Hydroxyacetophenone (rxn04700; gapfilling)
NADH + O2 + H+ + 2,2-Bis(4-hydroxyphenyl)-1-propanol => H2O + NAD + 2,3-Bis(4-hydroxyphenyl)-1,2-propanediol (rxn04697; gapfilling)